# ION CHANNEL
Organism: Homo sapiens
Source: DGIdb, category

Members (423):
ALG10, ANK2, ANK3, ANO1, ANO2, ANO6, ANXA9, AOC1, ARRB1, ARRB2, ASIC1, ASIC2, ASIC3, ASIC4, ASIC5, BEST1, BEST2, BEST3, BEST4, CABP1, CACNA1A, CACNA1B, CACNA1C, CACNA1D, CACNA1E, CACNA1F, CACNA1G, CACNA1H, CACNA1I, CACNA1S, CACNA2D1, CACNA2D2, CACNA2D3, CACNA2D4, CACNB1, CACNB2, CACNB3, CACNB4, CACNG1, CACNG2, CACNG3, CACNG4, CACNG5, CACNG6, CACNG7, CACNG8, CALHM1, CALHM2, CALHM3, CALHM4
CALHM5, CALHM6, CALM1, CALM2, CALM3, CAMK2D, CASK, CATSPER1, CATSPER2, CATSPER3, CATSPER4, CFTR, CHRFAM7A, CHRNA1, CHRNA10, CHRNA2, CHRNA3, CHRNA4, CHRNA5, CHRNA6, CHRNA7, CHRNA9, CHRNB1, CHRNB2, CHRNB3, CHRNB4, CHRND, CHRNE, CHRNG, CLCA4, CLCC1, CLCN1, CLCN2, CLCN5, CLCN6, CLCNKA, CLCNKB, CLDN10, CLDN17, CLDN4, CLIC1, CLIC2, CLIC3, CLIC4, CLIC5, CLIC6, CNGA1, CNGA2, CNGA3, CNGA4
CNGB1, CNGB3, CRISP2, CRISP3, CYBB, DCD, DLG2, DLG4, DLGAP2, DLGAP3, DLGAP4, ENKUR, ESRRB, FXYD1, FXYD4, FXYD5, FXYD6, FXYD6P3, FXYD7, GABBR2, GABRA1, GABRA2, GABRA3, GABRA4, GABRA5, GABRA6, GABRB1, GABRB2, GABRB3, GABRD, GABRE, GABRG1, GABRG2, GABRG3, GABRP, GABRQ, GABRR1, GABRR2, GABRR3, GJC1, GJD3, GLRA1, GLRA2, GLRA3, GLRB, GPR89A, GPR89B, GRIA1, GRIA2, GRIA3
GRIA4, GRID1, GRID2, GRIK1, GRIK2, GRIK3, GRIK4, GRIK5, GRIN1, GRIN2A, GRIN2B, GRIN2C, GRIN2D, GRIN3A, GRIN3B, HCN1, HCN2, HCN3, HCN4, HTR3A, HTR3B, HTR3C, HTR3D, HTR3E, HVCN1, IL16, IPPK, ITPR1, ITPR2, ITPR3, JPH1, JPH2, JPH3, KBTBD13, KCNA1, KCNA10, KCNA2, KCNA3, KCNA4, KCNA5, KCNA6, KCNA7, KCNAB1, KCNAB2, KCNAB3, KCNB1, KCNB2, KCNC1, KCNC2, KCNC3
KCNC4, KCND1, KCND2, KCND3, KCNE1, KCNE2, KCNE3, KCNE4, KCNE5, KCNF1, KCNG1, KCNG2, KCNG3, KCNG4, KCNH1, KCNH2, KCNH3, KCNH4, KCNH5, KCNH6, KCNH7, KCNH8, KCNIP1, KCNIP2, KCNIP3, KCNIP4, KCNJ1, KCNJ10, KCNJ11, KCNJ12, KCNJ13, KCNJ14, KCNJ15, KCNJ16, KCNJ18, KCNJ2, KCNJ3, KCNJ4, KCNJ5, KCNJ6, KCNJ8, KCNJ9, KCNK1, KCNK10, KCNK12, KCNK13, KCNK15, KCNK16, KCNK17, KCNK18
KCNK2, KCNK3, KCNK4, KCNK5, KCNK6, KCNK7, KCNK9, KCNMA1, KCNMB1, KCNMB2, KCNMB3, KCNMB4, KCNN1, KCNN2, KCNN3, KCNN4, KCNQ1, KCNQ2, KCNQ3, KCNQ4, KCNQ5, KCNS1, KCNS2, KCNS3, KCNT1, KCNT2, KCNU1, KCNV1, KCNV2, KCTD3, LRRC26, LRRC38, LRRC52, LRRC55, LRRC8A, LRRC8B, LRRC8C, LRRC8D, LRRC8E, MCOLN1, MCOLN2, MCOLN3, MCU, MCUB, MLC1, MMD, NALCN, NHERF2, NNAT, NOX1
NOX5, NRXN1, OPN4, ORAI1, OTOP1, OTOP2, OTOP3, P2RX1, P2RX2, P2RX3, P2RX4, P2RX5, P2RX6, P2RX7, P2RY2, P2RY6, PACS2, PANX1, PANX2, PANX3, PIEZO1, PIEZO2, PKD1, PKD1L1, PKD1L2, PKD1L3, PKD2, PKD2L1, PKD2L2, PKDREJ, PLLP, PLP2, PPP1R9B, PPP5C, PRKCE, PTK2B, RYR1, RYR2, RYR3, SCN10A, SCN11A, SCN1A, SCN1B, SCN2A, SCN2B, SCN3A, SCN3B, SCN4A, SCN4B, SCN5A
SCN7A, SCN8A, SCN9A, SCNN1A, SCNN1B, SCNN1D, SCNN1G, SGK1, SGK2, SGK3, SHANK3, SIGMAR1, SLC26A1, SLC26A6, SLC26A9, SLC9C1, STAC, STOM, STOML1, STOML3, STX1A, TM9SF2, TMC1, TMC2, TMC3, TMC4, TMC5, TMC6, TMC7, TMC8, TMCO1, TMEM109, TMEM120A, TMEM120B, TMEM150C, TMEM175, TMEM37, TMEM38A, TMEM38B, TMEM63A, TMEM63B, TMEM63C, TPCN1, TPCN2, TPTE, TPTE2, TRPA1, TRPC1, TRPC3, TRPC4
TRPC5, TRPC6, TRPC7, TRPM1, TRPM2, TRPM3, TRPM4, TRPM5, TRPM6, TRPM7, TRPM8, TRPV1, TRPV2, TRPV3, TRPV4, TRPV5, TRPV6, TTYH1, TTYH2, TTYH3, UCP1, WNK4, ZACN